EC 5.3.4.1: protein disulfide-isomerase (BRENDA) (part 9 of 20)
Reaction: catalyses the rearrangement of -S-S- bonds in proteins

Function (continued):
- physiological function (protein disulfide isomerase directly interacts with beta-actin Cys374 during cell adhesion and spreading and regulates cytoskeleton reorganization); Mus musculus [Sobierajska 2014]
- physiological function (protein disulfide isomerase interacts with tau protein and physiologically inhibits its fibrillization mainly through ist thioredoxin-like catalytic domain a, forming a 1:1 complex and preventing Tau misfolding. Protein disulfide isomerase is both an enzyme and a chaperone, and implicated in neuroprotection against Alzheimer disease); Homo sapiens [Xu 2013]
- physiological function (protein disulfide isomerase is required for platelet-derived growth factor-induced vascular smooth muscle cell migration, Nox1 NADPH oxidase expression, and Rho-GTPase activation); Oryctolagus cuniculus [Pescatore 2012]
- physiological function (protein disulfide isomerase regulates endoplasmic reticulum stress and the apoptotic process during prion infection and prion protein mutant-induced cytotoxicity. The enzyme functions as a pleiotropic regulator in the processes of different misfolded prion proteins and at different stages during prion infection. The enzyme is involved in mitochondrial dysfunction induced by misfolded prion); Mesocricetus auratus [Wang 2012]
- physiological function (the DsbA coexpressed as whole cell bioconversion system can more efficiently detoxify high concentration of organophosphates than cells expressing methyl parathion hydrolase only. Overexpression of protein disulfide isomerase DsbA enhances detectability in the environment following degradation of pesticide residues); Escherichia coli [Yang 2011]
- physiological function (the a and a' domains of PDIL1-1 are both functional in the oxidative folding of proglutelins); Oryza sativa [Onda 2011]
- physiological function (the enzyme affects the redox homeostasis and unfolded protein response-related genes. The enzyme is involved in all major developmental processes, such as the formation of sclerotia, conidial anastomosis tubes and infection cushions, is involved in oxidative and osmotic stress resistance, and needed for full virulence); Botrytis cinerea [Marschall 2017]
- physiological function (the enzyme is a regulatorof vessel architecture and circumference that prevents inward remodeling without effects on wall thickness or neointima formation); Homo sapiens [Schulz 2016]
- physiological function (the enzyme is associated with the reproductive development and enriched in adult females); Angiostrongylus cantonensis [Liu 2012]
- physiological function (the enzyme is involved in myocardial angiogenesis, overview); Homo sapiens [Tian 2009]
- physiological function (the enzyme is involved in myocardial angiogenesis. Protein disulfide isomerase is highly upregulated in hypoxic myocardial capillary endothelial cells, chronic hypoxia increases the survival rate and reduces the infarct size in myocardial ischemia, overview); Mus musculus [Tian 2009]
- physiological function (the enzyme is required for infection by Chlamydia species); Homo sapiens [Abromaitis 2009]
- physiological function (the enzyme is required for plants to survive under reducing conditions. Isoform PDI11 is involved in protein oxidative refolding); Arabidopsis thaliana [Fan 2018]
- physiological function (the enzyme is responsible for catalyzing the proper oxidation and isomerization of disulfide bonds of newly synthesized proteins in the endoplasmic reticulum); Homo sapiens [Bastos-Aristizabal 2014]
- physiological function (the enzyme isoform PDI2 is involved in circadian rhythm regulation. Isoform PDI2 is a redox-active protein and has refolding activity. Overexpression of the ioform PDI2 causes a shift in acrophase of the circadian rhythm of phototaxis); Chlamydomonas reinhardtii [Filonova 2013]
- physiological function (the enzyme plays a key role in assisting Leishmania protein folding via its capacity to catalyze formation, breakage, and rearrangement of disulfide bonds in nascent polypeptides. The enzyme displays a chaperone-like activity); Leishmania major [Ben Khalaf 2012]
- physiological function (the enzyme plays a role in copper tolerance); Proteus mirabilis [Furlong 2019]
- physiological function (the enzyme plays a role in the formation of disulfide bonds in immunoglobulins, it is also involved in disulfide bond formation of the IgG4 subclass of antibody, but catalysis of disulfide bond formation is not rate limiting for IgG4 production); Mus musculus, Homo sapiens [Hayes 2010]
- physiological function (the protein disulfide isomerase AGR2 is essential for production of intestinal mucin MUC2, a large, cysteine-rich glycoprotein that forms the protective mucus gel lining the intestine); Mus musculus [Park 2009]
- physiological function (the redox regulator sulfiredoxin (Srx) forms a complex with thioredoxin domain-containing 5 protein in response to endoplasmic reticulum (ER) stress, but not to oxidative stress, in lung cancer cells. Increased association of Srx with TXNDC5 facilitates the retention of normally cytosolic Srx in the ER. TXNDC5 directly interacts with Srx through its thioredoxin-like domains); Homo sapiens [Chawsheen 2019]
- physiological function (the substrate binding, but not catalytic, activity of PDI is essential for the degradation of MHC class I HC by human cytomegalovirus glycoprotein US2, but not by US11, since oxidative folding of US2 is required for US2 function in inducing degradation of MHC class I molecules, PDI catalyses the release of MHC class I molecules from US2, function for PDI in SPP-mediated ERAD pathway, overview); Homo sapiens [Lee 2010a]
- physiological function (the surface-associated enzyme is an important regulator of coagulation factor ligation to thrombin-stimulated platelets and of subsequent feedback activation of platelet thrombin generation. Extracellular enzyme regulates thrombin generation on thrombin-stimulated platelets); Homo sapiens [Jurk 2011]

Expression:
- up-regulated (PDI is induced by unfolded protein response, UPR, signaling transduction pathways activated by protein misfolding in the endoplasmic reticulum, overview. PDI is upregulated before symptom onset in spinal cords of ALS postmortem tissue); Homo sapiens, Rattus norvegicus [Walker 2010b]
- up-regulated (PDI is induced by unfolded protein response, UPR, signaling transduction pathways activated by protein misfolding in the endoplasmic reticulum, overview. PDI is upregulated before symptom onset in spinal cords of mutant SOD1G93A mice); Mus musculus [Walker 2010b]
- up-regulated (a high expression level is detected in 42-day-old male worms); Schistosoma japonicum [Cao 2014]
- up-regulated (expression of GmPDIL-3a and GmPDIL-3b in the cotyledon increases during seed maturation when synthesis of storage proteins is initiated); Glycine max [Iwasaki 2009]
- up-regulated (oxidative stress, hypoxia, and toxic perfluorooctane sulfonate exposure induce PDIA3, PDIA3 is significantly increased in the liver of Atlantic salmon exposed to hyperoxic water during smoltification); Salmo salar [Huang 2009]
- up-regulated (protein disulfide isomerase is highly upregulated in hypoxic myocardial capillary endothelial cells); Mus musculus [Tian 2009]
- up-regulated (protein disulfide isomerase is up-regulated during the unfolded protein response in acute myeloid leukemia. PDI is up-regulated in U-937 cells after induction of endoplasmic reticulum stress); Homo sapiens [Haefliger 2011]
- up-regulated (the enzyme is induced during endoplasmic reticulum stress. The enzyme levels are markedly increased in Alzheimer's disease, Parkinson's disease, amyotropic lateral sclerosis and other neurodegenerative diseases); Homo sapiens [Perri 2015]
- up-regulated (the enzyme is upregulated in amyotrophic lateral sclerosis); Homo sapiens [Walker 2010a]
- up-regulated (the enzyme is upregulated in prion disease); Mesocricetus auratus [Wang 2012]
- up-regulated (when Sulfolobus solfataricus cells are incubated with H2O2, paraquat and tert-butyl hydroperoxide, the Sso0192 mRNA level increases. Specifically, a two-fold increase in transcriptional levels is observed within 30 min of the addition of tert-butyl hydroperoxide, while a slight induction is observed 30 min after paraquat and H2O2 treatment); Saccharolobus solfataricus [Pedone 2006]

Localisation:
- PDIS-1 and PDIS-2 both possess a putative N-terminal secretory signal sequence and two tandem thioredoxin-like motifs, with a CGHC active site; Glycine max [Wadahama 2007]
- both enzyme forms co-localized with markers of the endocytic pathway and concentrate at the posterior end of the cell between the nucleus and the kinetoplast; Trypanosoma brucei [Rubotham 2005]
- cullular enzyme distribution, immunohistochemic detection, overview; Rattus norvegicus [Zhang 2006]
- dual localization of RB60 via two different conserved transport mechanisms, overview; Chlamydomonas reinhardtii [Levitan 2005]
- presence of protein disulfide isomerase on the surface of platelet-derived microparticles. Enzyme is catalytically active and capable of both promoting platelet aggregation and disrupting insulin signaling. Platelet-derived microparticles increase the initial rates of aggregation by 4fold and the pro-aggregatory activity of micrparticles can be attenuated with an anti-PDI antibody. Anti-PDI antibodies are able to block the degradation of insulin, thereby restoring insulin signaling; Homo sapiens [Raturi 2008]
- semiquantitative analysis of the endogenous PDI distribution, overview; Homo sapiens [van Nispen Tot Pannerden 2009]
- stage-specific expression and cellular localization of isozymes, overview; Plasmodium falciparum [Mahajan 2006]
- subcellular localization study with wild-type and mutant enzyme, overview; Homo sapiens [Alanen 2006]
- apoplast; Arabidopsis thaliana [Cho 2011]
- cell surface; Cricetulus griseus, Mus musculus, Rattus norvegicus, Homo sapiens [Conant 2007, Ellerman 2006, Zhang 2006, Abromaitis 2009, Laurindo 2012, Jurk 2011, Ali Khan 2014, Watanabe 2014]
- cell wall; Arabidopsis thaliana [Cho 2011]
- chloroplast; Arabidopsis thaliana, Chlamydomonas reinhardtii [Shimada 2007, Alergand 2006, Gruber 2006, Tominaga 2018]
- chloroplast (RB60 contains an N-terminal sequence of 50 amino acids that are sufficient for chloroplast and enodplasmic reticulum targeting, after translocation to the ER the leader sequence is cleaved while it remains intact after import into chloroplasts); Chlamydomonas reinhardtii [Levitan 2005]
- chloroplast (in presence of light, level of protein disulfide isomerase protein decreases by 80%. The effect of chemical treatments coincides with the effect of the light/dark cycle); Arabidopsis thaliana [Lu 2008a]
- cytoplasm; Homo sapiens [Kaetzel 1987, Tsibris 1989]
- cytoplasmic membrane; Escherichia coli [Berkmen 2005]
- cytosol; Mus musculus, Mesocricetus auratus, Homo sapiens [Sobierajska 2014, Wang 2012, Ali Khan 2014]
- cytotoxic granule; Rattus norvegicus, Mus musculus [Tamang 2009]
- dense tubular system (in endothelial cells. On activation of endothelial cells, PDI remains confined to the intracellular stores of the dense tubular system and is neither released nor targeted to the cell surface); Homo sapiens [van Nispen Tot Pannerden 2009]
- endoplasmic reticulum; Gallus gallus, Triticum aestivum, Ricinus communis, Canis lupus familiaris, Rattus norvegicus, Homo sapiens, Saccharomyces cerevisiae, Echinoidea, Bos taurus, Ovis aries, Mus musculus, Plasmodium falciparum, Chlamydomonas reinhardtii, Arabidopsis thaliana, Glycine max, Salmo salar, Plasmodium chabaudi, Humicola insolens, Schizosaccharomyces pombe, Botrytis cinerea [Brockway 1984, Roden 1982, Coughlan 1996, Freedman 1989b, Ibbetson 1976, Desilva 1996, Webster 1995, Parry 1995, Kaderbhai 1985, Noiva 1994, Narindrasorasak 2003, Sideraki 2000, Katiyar 2001, Tsai 2001, Lucero 1999, Klappa 2000, Nardai 2001, Alanen 2003, Westphal 1999, Shin 2000, Lappi 2003, Ruoppolo 2003, Bellisola 2004, Xiao 2004, Wilkinson 2005]
- endoplasmic reticulum; further papers [van Lith 2005, Solovyov 2004, Maattanen 2006, Mouray 2007, Kozlov 2006, Gruber 2006, Kamauchi 2008, Hayes 2010, Walker 2010a, Ayala Yanez 2010, Tamang 2009, Huang 2009, Denisov 2009, Novo 2009, Jessop 2009, Okada 2010, Serve 2010, Walker 2010b, Lee 2010b, Park 2009, Haefliger 2011, Dickerhof 2011, Wang 2010, Laurindo 2012, Cho 2011]
- endoplasmic reticulum; further papers [Bastos-Aristizabal 2014, Soares Moretti 2017, Remelli 2017, Freedman 2017, Kimura 2015, Yuen 2016, Inagaki 2015, Okumura 2015, Perri 2015, Ali Khan 2014, Watanabe 2014, Marschall 2017, Caba 2018, Yuen 2017, Neves 2017, Yagi-Utsumi 2015, Chawsheen 2019]
- endoplasmic reticulum (ER retention/retrieval signal KQRL); Giardia intestinalis [Knodler 1999]
- endoplasmic reticulum (ERp27 contains a putative secretory pathway signal sequence and a putative endoplasmic reticulum-retention signal, overview); Homo sapiens [Alanen 2006]
- endoplasmic reticulum (KRKK motif); Giardia intestinalis [Knodler 1999]

References:
[Kaetzel 1987] Kaetzel, C.S.; Rao, C.K.; Lamm, M.E. Protein disulphide-isomerase from human placenta and rat liver (1987), Biochem. J., 241, 39-47.
[Brockway 1984] Brockway, B.E.; Freedman, R.B. Protein disulphide-isomerase of chick-embryo tendon (1984), Biochem. J., 219, 51-59.
[Roden 1982] Roden, L.T.; Miflin, B.J.; Freedman, R.B. Protein disulphide-isomerase is located in the endoplasmic reticulum of developing wheat endosperm (1982), FEBS Lett., 138, 121-124.
[Coughlan 1996] Coughlan, S.J.; Hastings, C.; Winfrey, R.J. Molecular characterization of plant endoplasmic reticulum. Identification of protein disulfide-isomerase as the major reticuloplasmin (1996), Eur. J. Biochem., 235, 215-224.
[Freedman 1989b] Freedman, R.B.; Bulleid, N.J.; Hawkins, H.C.; Paver, J.L. Role of protein disulphide-isomerase in the expression of native proteins (1989), Biochem. Soc. Symp., 55, 167-192.
[Ibbetson 1976] Ibbetson, A.L.; Freedman, R.B. Thiol-protein disulphide oxidoreductases. Assay of microsomal membrane-bound glutathione-insulin transhydrogenase and comparison with protein disulphide-isomerase (1976), Biochem. J., 159, 377-384.
[Desilva 1996] Desilva, M.G.; Lu, J.; Donadel, G.; Modi, W.S.; Xie, H.; Notkins, A.L.; Lan, M.S. Characterization and chromosomal localization of a new protein disulfide isomerase, PDIp, highly expressed in human pancreas (1996), DNA Cell Biol., 15, 9-16.
[Webster 1995] Webster, P.A.; Pioli, D.; Tuite, M.F.; Freedman, R.B. Properties and cellular functions of related yeast ER proteins protein disulphide-isomerase and Eug1p (1995), Biochem. Soc. Trans., 23, 66S.
[Parry 1995] Parry, J.W.I.; Clark, J.R.; Tuite, M.F.; Freedman, R.B. The expression in E. coli and purification of isolated non-thioredoxin-like domains of human PDI (1995), Biochem. Soc. Trans., 23, 71S.
[Kaderbhai 1985] Kaderbhai, M.A.; Austen, B.M. Studies on the formation of intrachain disulphide bonds in newly biosynthesised bovine prolactin (1985), Eur. J. Biochem., 153, 167-178.
[Tsibris 1989] Tsibris, J.C.M.; Hunt, L.T.; Ballejo, G.; Barker, W.C.; Toney, L.J.; Spellacy, W.N. Selective inhibition of protein disulfide isomerase by estrogens (1989), J. Biol. Chem., 264, 13967-13970.
[Noiva 1994] Noiva, R. Enzymatic catalysis of disulfide formation (1994), Protein Expr. Purif., 5, 1-13.
[Narindrasorasak 2003] Narindrasorasak, S.; Yao, P.; Sarkar, B. Protein disulfide isomerase, a multifunctional protein chaperone, shows copper-binding activity (2003), Biochem. Biophys. Res. Commun., 311, 405-414.
[Sideraki 2000] Sideraki, V.; Gilbert, H.F. Mechanism of the antichaperone activity of protein disulfide isomerase: facilitated assembly of large, insoluble aggregates of denatured lysozyme and PDI (2000), Biochemistry, 39, 1180-1188.
[Katiyar 2001] Katiyar, S.; Till, E.A.; Lennarz, W.J. Studies on the function of yeast protein disulfide isomerase in renaturation of proteins (2001), Biochim. Biophys. Acta, 1548, 47-56.
[Tsai 2001] Tsai, B.; Rodighiero, C.; Lencer, W.I.; Rapoport, T.A. Protein disulfide isomerase acts as a redox-dependent chaperone to unfold cholera toxin (2001), Cell, 104, 937-948.
[Knodler 1999] Knodler, L.A.; Noiva, R.; Mehta, K.; McCaffery, J.M.; Aley, S.B.; Svard, S.G.; Nystul, T.G.; Reiner, D.S.; Silberman, J.D.; Gillin, F.D. Novel protein-disulfide isomerases from the early-diverging protist Giardia lamblia (1999), J. Biol. Chem., 274, 29805-29811.
[Lucero 1999] Lucero, H.A.; Kaminer, B. The role of calcium on the activity of ERcalcistorin/protein-disulfide isomerase and the significance of the C-terminal and its calcium binding. A comparison with mammalian protein-disulfide isomerase (1999), J. Biol. Chem., 274, 3243-3251.
[Klappa 2000] Klappa, P.; Koivunen, P.; Pirneskoski, A.; Karvonen, P.; Ruddock, L.W.; Kivirikko, K.I.; Freedman, R.B. Mutations that destabilize the a' domain of human protein-disulfide isomerase indirectly affect peptide binding (2000), J. Biol. Chem., 275, 13213-13218.
[Nardai 2001] Nardai, G.; Braun, L.; Csala, M.; Mile, V.; Csermely, P.; Benedetti, A.; Mandl, J.; Banhegyi, G. Protein-disulfide isomerase- and protein thiol-dependent dehydroascorbate reduction and ascorbate accumulation in the lumen of the endoplasmic reticulum (2001), J. Biol. Chem., 276, 8825-8828.
[Alanen 2003] Alanen, H.I.; Williamson, R.A.; Howard, M.J.; Lappi, A.K.; Jaentti, H.P.; Rautio, S.M.; Kellokumpu, S.; Ruddock, L.W. Functional characterization of ERp18, a new endoplasmic reticulum-located thioredoxin superfamily member (2003), J. Biol. Chem., 278, 28912-28920.
[Westphal 1999] Westphal, V.; Darby, N.J.; Winther, J.R. Functional properties of the two redox-active sites in yeast protein disulfide isomerase in vitro and in vivo (1999), J. Mol. Biol., 286, 1229-1239.
[Shin 2000] Shin, H.C.; Scheraga, H.A. Catalysis of the oxidative folding of bovine pancreatic ribonuclease A by protein disulfide isomerase (2000), J. Mol. Biol., 300, 995-1003.
[Lappi 2003] Lappi, A.K.; Lensink, M.F.; Alanen, H.I.; Salo, K.E.H.; Lobell, M.; Juffer, A.H.; Ruddock, L.W. A conserved arginine plays a role in the catalytic cycle of the protein disulphide isomerases (2003), J. Mol. Biol., 335, 283-295.
[Ruoppolo 2003] Ruoppolo, M.; Orru, S.; Talamo, F.; Ljung, J.; Pirneskoski, A.; Kivirikko, K.I.; Marino, G.; Koivunen, P. Mutations in domain a' of protein disulfide isomerase affect the folding pathway of bovine pancreatic ribonuclease A (2003), Protein Sci., 12, 939-952.
[Bellisola 2004] Bellisola, G.; Fracasso, G.; Ippoliti, R.; Menestrina, G.; Rosen, A.; Solda, S.; Udali, S.; Tomazzolli, R.; Tridente, G.; Colombatti, M. Reductive activation of ricin and ricin A-chain immunotoxins by protein disulfide isomerase and thioredoxin reductase (2004), Biochem. Pharmacol., 67, 1721-1731.
[Xiao 2004] Xiao, R.; Wilkinson, B.; Solovyov, A.; Winther, J.R.; Holmgren, A.; Lundstrom-Ljung, J.; Gilbert, H.F. The contributions of protein disulfide isomerase and its homologues to oxidative protein folding in the yeast endoplasmic reticulum (2004), J. Biol. Chem., 279, 49780-49786.
[Rubotham 2005] Rubotham, J.; Woods, K.; Garcia-Salcedo, J.A.; Pays, E.; Nolan, D.P. Characterization of two protein disulfide isomerases from the endocytic pathway of bloodstream forms of Trypanosoma brucei (2005), J. Biol. Chem., 280, 10410-10418.
[Berkmen 2005] Berkmen, M.; Boyd, D.; Beckwith, J. The nonconsecutive disulfide bond of Escherichia coli phytase (AppA) renders it dependent on the protein-disulfide isomerase, DsbC (2005), J. Biol. Chem., 280, 11387-11394.
[Wilkinson 2005] Wilkinson, B.; Xiao, R.; Gilbert, H.F. A structural disulfide of yeast protein-disulfide isomerase destabilizes the active site disulfide of the N-terminal thioredoxin domain (2005), J. Biol. Chem., 280, 11483-11487.
[van Lith 2005] van Lith, M.; Hartigan, N.; Hatch, J.; Benham, A.M. PDILT, a divergent testis-specific protein disulfide isomerase with a non-classical SXXC motif that engages in disulfide-dependent interactions in the endoplasmic reticulum (2005), J. Biol. Chem., 280, 1376-1383.
[Levitan 2005] Levitan, A.; Trebitsh, T.; Kiss, V.; Pereg, Y.; Dangoor, I.; Danon, A. Dual targeting of the protein disulfide isomerase RB60 to the chloroplast and the endoplasmic reticulum (2005), Proc. Natl. Acad. Sci. USA, 102, 6225-6230.
[Solovyov 2004] Solovyov, A.; Gilbert, H.F. Zinc-dependent dimerization of the folding catalyst, protein disulfide isomerase (2004), Protein Sci., 13, 1902-1907.
[Maattanen 2006] Maattanen, P.; Kozlov, G.; Gehring, K.; Thomas, D.Y. ERp57 and PDI: multifunctional protein disulfide isomerases with similar domain architectures but differing substrate-partner associations (2006), Biochem. Cell Biol., 84, 881-889.
[Mouray 2007] Mouray, E.; Moutiez, M.; Girault, S.; Sergheraert, C.; Florent, I.; Grellier, P. Biochemical properties and cellular localization of Plasmodium falciparum protein disulfide isomerase (2007), Biochimie, 89, 337-346.
[Conant 2007] Conant, C.G.; Stephens, R.S. Chlamydia attachment to mammalian cells requires protein disulfide isomerase (2007), Cell. Microbiol., 9, 222-232.
[Ellerman 2006] Ellerman, D.A.; Myles, D.G.; Primakoff, P. A role for sperm surface protein disulfide isomerase activity in gamete fusion: evidence for the participation of ERp57 (2006), Dev. Cell, 10, 831-837.
[Zhang 2006] Zhang, L.M.; St Croix, C.; Cao, R.; Wasserloos, K.; Watkins, S.C.; Stevens, T.; Li, S.; Tyurin, V.; Kagan, V.E.; Pitt, B.R. Cell-surface protein disulfide isomerase is required for transnitrosation of metallothionein by S-nitroso-albumin in intact rat pulmonary vascular endothelial cells (2006), Exp. Biol. Med., 231, 1507-1515.
[Pedone 2006] Pedone, E.; Limauro, D.; D'Alterio, R.; Rossi, M.; Bartolucci, S. Characterization of a multifunctional protein disulfide oxidoreductase from Sulfolobus solfataricus (2006), FEBS J., 273, 5407-5420.
[Wadahama 2007] Wadahama, H.; Kamauchi, S.; Ishimoto, M.; Kawada, T.; Urade, R. Protein disulfide isomerase family proteins involved in soybean protein biogenesis (2007), FEBS J., 274, 687-703.
[Mahajan 2006] Mahajan, B.; Noiva, R.; Yadava, A.; Zheng, H.; Majam, V.; Mohan, K.V.; Moch, J.K.; Haynes, J.D.; Nakhasi, H.; Kumar, S. Protein disulfide isomerase assisted protein folding in malaria parasites (2006), Int. J. Parasitol., 36, 1037-1048.
[Alanen 2006] Alanen, H.I.; Williamson, R.A.; Howard, M.J.; Hatahet, F.S.; Salo, K.E.; Kauppila, A.; Kellokumpu, S.; Ruddock, L.W. ERp27, a new non-catalytic endoplasmic reticulum-located human protein disulfide isomerase family member, interacts with ERp57 (2006), J. Biol. Chem., 281, 33727-33738.
[Shimada 2007] Shimada, H.; Mochizuki, M.; Ogura, K.; Froehlich, J.E.; Osteryoung, K.W.; Shirano, Y.; Shibata, D.; Masuda, S.; Mori, K.; Takamiya, K. Arabidopsis cotyledon-specific chloroplast biogenesis factor CYO1 is a protein disulfide isomerase (2007), Plant Cell, 19, 3157-3169.
[Alergand 2006] Alergand, T.; Peled-Zehavi, H.; Katz, Y.; Danon, A. The chloroplast protein disulfide isomerase RB60 reacts with a regulatory disulfide of the RNA-binding protein RB47 (2006), Plant Cell Physiol., 47, 540-548.
[Kozlov 2006] Kozlov, G.; Maattanen, P.; Schrag, J.D.; Pollock, S.; Cygler, M.; Nagar, B.; Thomas, D.Y.; Gehring, K. Crystal structure of the bb domains of the protein disulfide isomerase ERp57 (2006), Structure, 14, 1331-1339.
[Gruber 2006] Gruber, C.W.; Cemazar, M.; Heras, B.; Martin, J.L.; Craik, D.J. Protein disulfide isomerase: the structure of oxidative folding (2006), Trends Biochem. Sci., 31, 455-464.
[Raturi 2008] Raturi, A.; Miersch, S.; Hudson, J.W.; Mutus, B. Platelet microparticle-associated protein disulfide isomerase promotes platelet aggregation and inactivates insulin (2008), Biochim. Biophys. Acta, 1778, 2790-2796.
[Lu 2008a] Lu, D.; Christopher, D.A. The effect of irradiance and redox-modifying reagents on the 52 kDa protein disulfide isomerase of Arabidopsis chloroplasts (2008), Biol. Plant., 52, 42-48.
[Kamauchi 2008] Kamauchi, S.; Wadahama, H.; Iwasaki, K.; Nakamoto, Y.; Nishizawa, K.; Ishimoto, M.; Kawada, T.; Urade, R. Molecular cloning and characterization of two soybean protein disulfide isomerases as molecular chaperones for seed storage proteins (2008), FEBS J., 275, 2644-2658.
[Tian 2009] Tian, F.; Zhou, X.; Wikstroem, J.; Karlsson, H.; Sjoeland, H.; Gan, L.M.; Boren, J.; Akyuerek, L.M. Protein disulfide isomerase increases in myocardial endothelial cells in mice exposed to chronic hypoxia: a stimulatory role in angiogenesis (2009), Am. J. Physiol. Heart Circ. Physiol., 297, H1078-H1086.
[Hayes 2010] Hayes, N.V.; Smales, C.M.; Klappa, P. Protein disulfide isomerase does not control recombinant IgG4 productivity in mammalian cell lines (2010), Biotechnol. Bioeng., 105, 770-779.
[van Nispen Tot Pannerden 2009] van Nispen Tot Pannerden, H.E.; van Dijk, S.M.; Du, V.; Heijnen, H.F. Platelet protein disulfide isomerase is localized in the dense tubular system and does not become surface expressed after activation (2009), Blood, 114, 4738-4740.
[Walker 2010a] Walker, A.K.; Farg, M.A.; Bye, C.R.; McLean, C.A.; Horne, M.K.; Atkin, J.D. Protein disulphide isomerase protects against protein aggregation and is S-nitrosylated in amyotrophic lateral sclerosis (2010), Brain, 133, 105-116.
[Ayala Yanez 2010] Ayala Yanez, R.; Conn, P.M. Protein disulfide isomerase chaperone ERP-57 decreases plasma membrane expression of the human GnRH receptor (2010), Cell Biochem. Funct., 28, 66-73.
[Tamang 2009] Tamang, D.L.; Alves, B.N.; Elliott, V.; Redelman, D.; Wadhwa, R.; Fraser, S.A.; Hudig, D. Regulation of perforin lysis: implications for protein disulfide isomerase proteins (2009), Cell. Immunol., 255, 82-92.
[Huang 2009] Huang, T.S.; Olsvik, P.A.; Kr?vel, A.; Tung, H.S.; Torstensen, B.E. Stress-induced expression of protein disulfide isomerase associated 3 (PDIA3) in Atlantic salmon (Salmo salar L.) (2009), Comp. Biochem. Physiol. B, 154, 435-442.
[Lee 2010a] Lee, S.O.; Cho, K.; Cho, S.; Kim, I.; Oh, C.; Ahn, K. Protein disulphide isomerase is required for signal peptide peptidase-mediated protein degradation (2010), EMBO J., 29, 363-375.
[Denisov 2009] Denisov, A.Y.; Maeaettaenen, P.; Dabrowski, C.; Kozlov, G.; Thomas, D.Y.; Gehring, K. Solution structure of the bb domains of human protein disulfide isomerase (2009), FEBS J., 276, 1440-1449.
[Iwasaki 2009] Iwasaki, K.; Kamauchi, S.; Wadahama, H.; Ishimoto, M.; Kawada, T.; Urade, R. Molecular cloning and characterization of soybean protein disulfide isomerase family proteins with nonclassic active center motifs (2009), FEBS J., 276, 4130-4141.
[Novo 2009] Novo, C.; Martins, T.M.; Prata, S.; Lopes, A.; Armada, A. Gene sequencing, modelling and immunolocalization of the protein disulfide isomerase from Plasmodium chabaudi (2009), Int. J. Biol. Macromol., 45, 399-406.
[Jessop 2009] Jessop, C.E.; Watkins, R.H.; Simmons, J.J.; Tasab, M.; Bulleid, N.J. Protein disulphide isomerase family members show distinct substrate specificity: P5 is targeted to BiP client proteins (2009), J. Cell Sci., 122, 4287-4295.
[Okada 2010] Okada, K.; Hashimoto, S.; Imaoka, S. Biological functions of protein disulfide isomerase as a target of phenolic endocrine-disrupting chemicals (2010), J. Health Sci., 56, 1-13.
[Serve 2010] Serve, O.; Kamiya, Y.; Maeno, A.; Nakano, M.; Murakami, C.; Sasakawa, H.; Yamaguchi, Y.; Harada, T.; Kurimoto, E.; Yagi-Utsumi, M.; Iguchi, T.; Inaba, K.; Kikuchi, J.; Asami, O.; Kajino, T.; Oka, T.; Nakasako, M.; Kato, K. Redox-dependent domain rearrangement of protein disulfide isomerase coupled with exposure of its substrate-binding hydrophobic surface (2010), J. Mol. Biol., 396, 361-374.
[Walker 2010b] Walker, A. Protein disulfide isomerase and the endoplasmic reticulum in amyotrophic lateral sclerosis (2010), J. Neurosci., 30, 3865-3867.
[Lee 2010b] Lee, E.H.; Hyun, D.H.; Park, E.H.; Lim, C.J. A second protein disulfide isomerase plays a protective role against nitrosative and nutritional stresses in Schizosaccharomyces pombe (2010), Mol. Biol. Rep., 37, 3663-3671.
[Abromaitis 2009] Abromaitis, S.; Stephens, R.S. Attachment and entry of Chlamydia have distinct requirements for host protein disulfide isomerase (2009), PLoS Pathog., 5, e1000357.
[Park 2009] Park, S.W.; Zhen, G.; Verhaeghe, C.; Nakagami, Y.; Nguyenvu, L.T.; Barczak, A.J.; Killeen, N.; Erle, D.J. The protein disulfide isomerase AGR2 is essential for production of intestinal mucus (2009), Proc. Natl. Acad. Sci. USA, 106, 6950-6955.
[Haefliger 2011] Haefliger, S.; Klebig, C.; Schaubitzer, K.; Schardt, J.; Timchenko, N.; Mueller, B.U.; Pabst, T. Protein disulfide isomerase blocks CEBPA translation and is up-regulated during the unfolded protein response in AML (2011), Blood, 117, 5931-5940.
[Dickerhof 2011] Dickerhof, N.; Kleffmann, T.; Jack, R.; McCormick, S. Bacitracin inhibits the reductive activity of protein disulfide isomerase by disulfide bond formation with free cysteines in the substrate-binding domain (2011), FEBS J., 278, 2034-2043.
[Wang 2010] Wang, C.; Chen, S.; Wang, X.; Wang, L.; Wallis, A.K.; Freedman, R.B.; Wang, C.C. Plasticity of human protein disulfide isomerase: evidence for mobility around the X-linker region and its functional significance (2010), J. Biol. Chem., 285, 26788-26797.
[Onda 2011] Onda, Y.; Nagamine, A.; Sakurai, M.; Kumamaru, T.; Ogawa, M.; Kawagoe, Y. Distinct roles of protein disulfide isomerase and P5 sulfhydryl oxidoreductases in multiple pathways for oxidation of structurally diverse storage proteins in rice (2011), Plant Cell, 23, 210-223.
[Yang 2011] Yang, J.; Yang, C.; Qiao, C. Overexpression of protein disulfide isomerase DsbA enhanced detoxification of organophosphates and enhanced detectability in the environment following degradation of pesticide residues (2011), World J. Microbiol. Biotechnol., 27, 785-790.
[Laurindo 2012] Laurindo, F.R.; Pescatore, L.A.; Fernandes, D.d.e..C. Protein disulfide isomerase in redox cell signaling and homeostasis (2012), Free Radic. Biol. Med., 52, 1954-1969.
[Pescatore 2012] Pescatore, L.A.; Bonatto, D.; Forti, F.L.; Sadok, A.; Kovacic, H.; Laurindo, F.R. Protein disulfide isomerase is required for platelet-derived growth factor-induced vascular smooth muscle cell migration, Nox1 NADPH oxidase expression, and RhoGTPase activation (2012), J. Biol. Chem., 287, 29290-29300.
[Sobierajska 2014] Sobierajska, K.; Skurzynski, S.; Stasiak, M.; Kryczka, J.; Cierniewski, C.S.; Swiatkowska, M. Protein disulfide isomerase directly interacts with beta-actin Cys374 and regulates cytoskeleton reorganization (2014), J. Biol. Chem., 289, 5758-5773.
[Jurk 2011] Jurk, K.; Lahav, J.; VAN Aken, H.; Brodde, M.F.; Nofer, J.R.; Kehrel, B.E. Extracellular protein disulfide isomerase regulates feedback activation of platelet thrombin generation via modulation of coagulation factor binding (2011), J. Thromb. Haemost., 9, 2278-2290.
[Cho 2011] Cho, E.J.; Yuen, C.Y.; Kang, B.H.; Ondzighi, C.A.; Staehelin, L.A.; Christopher, D.A. Protein disulfide isomerase-2 of Arabidopsis mediates protein folding and localizes to both the secretory pathway and nucleus, where it interacts with maternal effect embryo arrest factor (2011), Mol. Cells, 32, 459-475.
[Filonova 2013] Filonova, A.; Haemsch, P.; Gebauer, C.; Weisheit, W.; Wagner, V. Protein disulfide isomerase 2 of Chlamydomonas reinhardtii is involved in circadian rhythm regulation (2013), Mol. Plant, 6, 1503-1517.
[Ben Khalaf 2012] Ben Khalaf, N.; De Muylder, G.; Louzir, H.; McKerrow, J.; Chenik, M. Leishmania major protein disulfide isomerase as a drug target: enzymatic and functional characterization (2012), Parasitol. Res., 110, 1911-1917.
[Liu 2012] Liu, Q.; Yang, X.; Zhang, M.; Wang, L.; Liu, J.; Chen, J.; He, A.; Li, Z.; Wu, Z.; Zhan, X. Molecular characterization and immunolocalization of a protein disulfide isomerase from Angiostrongylus cantonensis (2012), Parasitol. Res., 110, 2501-2507.
[Wang 2012] Wang, S.B.; Shi, Q.; Xu, Y.; Xie, W.L.; Zhang, J.; Tian, C.; Guo, Y.; Wang, K.; Zhang, B.Y.; Chen, C.; Gao, C.; Dong, X.P. Protein disulfide isomerase regulates endoplasmic reticulum stress and the apoptotic process during prion infection and PrP mutant-induced cytotoxicity (2012), PLoS ONE, 7, e38221.
[Xu 2013] Xu, L.R.; Liu, X.L.; Chen, J.; Liang, Y. Protein disulfide isomerase interacts with tau protein and inhibits its fibrillization (2013), PLoS ONE, 8, e76657.
[Bastos-Aristizabal 2014] Bastos-Aristizabal, S.; Kozlov, G.; Gehring, K. Structural insight into the dimerization of human protein disulfide isomerase (2014), Protein Sci., 23, 618-626.
[Soares Moretti 2017] Soares Moretti, A.I.; Martins Laurindo, F.R. Protein disulfide isomerases Redox connections in and out of the endoplasmic reticulum (2017), Arch. Biochem. Biophys., 617, 106-119 .
[Fan 2018] Fan, F.; Zhang, Y.; Wang, S.; Han, Y.; Wang, L.; Lu, D. Characterization of the oxidative protein folding activity of a unique plant oxidoreductase, Arabidopsis protein disulfide isomerase-11 (2018), Biochem. Biophys. Res. Commun., 495, 1041-1047 .
[Remelli 2017] Remelli, W.; Santabarbara, S.; Carbonera, D.; Bonomi, F.; Ceriotti, A.; Casazza, A.P. Iron binding properties of recombinant class a protein disulfide isomerase from Arabidopsis thaliana (2017), Biochemistry, 56, 2116-2125 .
[Freedman 2017] Freedman, R.B.; Desmond, J.L.; Byrne, L.J.; Heal, J.W.; Howard, M.J.; Sanghera, N.; Walker, K.L.; Wallis, A.K.; Wells, S.A.; Williamson, R.A.; Roemer, R.A. Something in the way she moves The functional significance of flexibility in the multiple roles of protein disulfide isomerase (PDI) (2017), Biochim. Biophys. Acta, 1865, 1383-1394 .
[Kimura 2015] Kimura, S.; Higashino, Y.; Kitao, Y.; Masuda, T.; Urade, R. Expression and characterization of protein disulfide isomerase family proteins in bread wheat (2015), BMC Plant Biol., 15, 73 .
[Yuen 2016] Yuen, C.Y.; Shek, R.; Kang, B.H.; Matsumoto, K.; Cho, E.J.; Christopher, D.A. Arabidopsis protein disulfide isomerase-8 is a type I endoplasmic reticulum transmembrane protein with thiol-disulfide oxidase activity (2016), BMC Plant Biol., 16, 181 .
[Tominaga 2018] Tominaga, J.; Nakahara, Y.; Horikawa, D.; Tanaka, A.; Kondo, M.; Kamei, Y.; Takami, T.; Sakamoto, W.; Unno, K.; Sakamoto, A.; Shimada, H. Overexpression of the protein disulfide isomerase AtCYO1 in chloroplasts slows dark-induced senescence in Arabidopsis (2018), BMC Plant Biol., 18, 80 .
[Cao 2014] Cao, X.; Hong, Y.; Zhang, M.; Han, Y.; Wu, M.; Wang, X.; Guo, X.; Li, C.; Lu, K.; Li, H.; Fu, Z.; Lin, J. Cloning, expression and characterization of protein disulfide isomerase of Schistosoma japonicum (2014), Exp. Parasitol., 146, 43-51 .
[Inagaki 2015] Inagaki, K.; Satoh, T.; Yagi-Utsumi, M.; Le Gulluche, A.C.; Anzai, T.; Uekusa, Y.; Kamiya, Y.; Kato, K. Redox-coupled structural changes of the catalytic a' domain of protein disulfide isomerase (2015), FEBS Lett., 589, 2690-2694 .
[Okumura 2015] Okumura, M.; Kadokura, H.; Inaba, K. Structures and functions of protein disulfide isomerase family members involved in proteostasis in the endoplasmic reticulum (2015), Free Radic. Biol. Med., 83, 314-322 .
[Perri 2015] Perri, E.R.; Thomas, C.J.; Parakh, S.; Spencer, D.M.; Atkin, J.D. The unfolded protein response and the role of protein disulfide isomerase in neurodegeneration (2015), Front. Cell Dev. Biol., 3, 80 .
[Ali Khan 2014] Ali Khan, H.; Mutus, B. Protein disulfide isomerase a multifunctional protein with multiple physiological roles (2014), Front. Chem., 2, 70 .
[Watanabe 2014] Watanabe, M.M.; Laurindo, F.R.; Fernandes, D.C. Methods of measuring protein disulfide isomerase activity a critical overview (2014), Front. Chem., 2, 73 .
[Marschall 2017] Marschall, R.; Tudzynski, P. The protein disulfide isomerase of Botrytis cinerea an ER protein involved in protein folding and redox homeostasis influences NADPH oxidase signaling processes (2017), Front. Microbiol., 8, 960 .
[Caba 2018] Caba, C.; Khan, H.; Auld, J.; Ushioda, R.; Araki, K.; Nagata, K.; Mutus, B. Conserved residues Lys57 and Lys401 of protein disulfide isomerase maintain an active site conformation for optimal activity Implications for post-translational regulation (2018), Front. Mol. Biosci., 5, 18 .
[Schulz 2016] Schulz, E.; Muenzel, T. Lumen size matters role of protein disulfide isomerase A1 in vascular remodeling (2016), Hypertension, 67, 488-489 .
[Yuen 2017] Yuen, C.Y.L.; Wang, P.; Kang, B.H.; Matsumoto, K.; Christopher, D.A. A non-classical member of the protein disulfide isomerase family, PDI7 of Arabidopsis thaliana, localizes to the cis-Golgi and endoplasmic reticulum membranes (2017), Plant Cell Physiol., 58, 1103-1117 .
[Neves 2017] Neves, R.P.P.; Fernandes, P.A.; Ramos, M.J. Mechanistic insights on the reduction of glutathione disulfide by protein disulfide isomerase (2017), Proc. Natl. Acad. Sci. USA, 114, E4724-E4733 .
[Yagi-Utsumi 2015] Yagi-Utsumi, M.; Satoh, T.; Kato, K. Structural basis of redox-dependent substrate binding of protein disulfide isomerase (2015), Sci. Rep., 5, 13909 .
[Chawsheen 2019] Chawsheen, H.A.; Jiang, H.; Ying, Q.; Ding, N.; Thapa, P.; Wei, Q. The redox regulator sulfiredoxin forms a complex with thioredoxin domain-containing 5 protein in response to ER stress in lung cancer cells (2019), J. Biol. Chem., 294, 8991-9006 .
[Furlong 2019] Furlong, E.J.; Kurth, F.; Premkumar, L.; Whitten, A.E.; Martin, J.L. Engineered variants provide new insight into the structural properties important for activity of the highly dynamic, trimeric protein disulfide isomerase ScsC from Proteus mirabilis (2019), Acta Crystallogr. Sect. D, 75, 296-307.